Pathway figure: Schematic illustrating the preparation of AB@GMSs and their modulation of local macrophages in wounds
Paper: Preparation Methods of Hydrogel Microspheres and Recent Advances in Their Application for Treating Diabetic Wounds. Xian Hu, et al. Int J Nanomedicine. 2025;20(NA). PMC12407019, F6
Possible Homo sapiens genes, matched automatically to the figure's text: STS, ASS1, JAK2, JAK1, CIT

Caption: Schematic illustrating the preparation of AB@GMSs and their modulation of local macrophages in wounds. ABs, isolated from ADSCs by STS induction and differential centrifugation, were encapsulated in GMSs. With slowly released at the wound site, they promoted M2 macrophage polarization via the JAK-STAT pathway, influencing ARG expression and enhancing wound healing. Reproduced with permission from Mao J, Qian S, Zhao Q, et al. Balancing macrophage polarization via stem cell-derived apoptotic bodies for diabetic wound healing. Med. 2024;5(2):148–168.e8. Creative Commons.104
